Compound: Kikkanol F
KEGG compound C17608

Properties
Formula: C15H26O3
Exact mass: 254.1882
Mol weight: 254.36

Cross-references
PubChem: 96023953
KNApSAcK: C00030615
NIKKAJI: J1.299.915A
